1-Hydroxy-1,2-dihydrolycopene
KEGG compound C19795
Also called: Rhodopin; 1-Hydroxylycopene

Properties
  Formula: C40H58O
  Exact mass: 554.4488
  Mol weight: 554.89

Reactions
  Lycopene + H2O <=> 1-Hydroxy-1,2-dihydrolycopene (R07519, EC 4.2.1.131)
  1-Hydroxy-1,2-dihydrolycopene + Acceptor <=> 3,4-Dehydrorhodopin + Reduced acceptor (R07520, EC 1.3.99.27)
  1-Hydroxy-1,2-dihydrolycopene + S-Adenosyl-L-methionine <=> 3,4-Dihydroanhydrorhodovibrin + S-Adenosyl-L-homocysteine (R07527, EC 2.1.1.210)
  1-Hydroxy-1,2-dihydrolycopene <=> Rhodopinal (R07834)
  1,1'-Dihydroxylycopene <=> 1-Hydroxy-1,2-dihydrolycopene + H2O (R09790, EC 4.2.1.131)

Pathways
  Carotenoid biosynthesis (map00906)
  Metabolic pathways (map01100)
  Biosynthesis of secondary metabolites (map01110)

Modules
  Spirilloxanthin biosynthesis, bacteria, lycopene => spirilloxanthin (M01039)

Classification
  Lipids > PR  Prenol lipids > PR01 Isoprenoids > PR0107 C40 isoprenoids (tetraterpenes)

Cross-references
  PubChem: 135626262
  ChEBI: 35331
  LIPIDMAPS: LMPR01070114
  KNApSAcK: C00022854
  PDB-CCD: IRM[PDBj]
